EC 3.4.14.5: dipeptidyl-peptidase IV (BRENDA) (part 12 of 33)
Reaction: release of an N-terminal dipeptide, Xaa-Yaa-/-Zaa-, from a polypeptide, preferentially when Yaa is Pro, provided Zaa is neither Pro nor hydroxyproline
IC50 in Homo sapiens: 0.0000089 mM for (2S)-1-[[(2S,4R)-4-(2-ethyl-4-hydroxy-6-methylphenyl)pyrrolidin-2-yl]carbonyl]pyrrolidine-2-carbonitrile (37°C, pH 7.4) [Kondo 2007b]; 0.0000091 mM for (2S)-1-[[(2S,4R)-4-(2-hydroxyphenyl)pyrrolidin-2-yl]carbonyl]pyrrolidine-2-carbonitrile (37°C, pH 7.4) [Kondo 2007b]; 0.000017 mM for (2S)-1-[[(2S,4S)-4-phenylpyrrolidin-2-yl]carbonyl]pyrrolidine-2-carbonitrile (37°C, pH 7.4) [Kondo 2007b]; 0.00002 mM for (2S)-1-[(2S)-pyrrolidin-2-ylcarbonyl]pyrrolidine-2-carbonitrile (37°C, pH 7.4) [Kondo 2007b]; 0.000022 mM for (2S)-1-[[(2S,4R)-4-(3-hydroxy-2,6-dimethylphenyl)pyrrolidin-2-yl]carbonyl]pyrrolidine-2-carbonitrile (37°C, pH 7.4) [Kondo 2007b]; 0.000023 mM for (2S)-1-[[(2S,4R)-4-(4-hydroxy-2,6-dimethoxyphenyl)pyrrolidin-2-yl]carbonyl]pyrrolidine-2-carbonitrile (37°C, pH 7.4) [Kondo 2007b]; 0.000025 mM for (2S)-1-[[(2S,4R)-4-(4-hydroxyphenyl)pyrrolidin-2-yl]carbonyl]pyrrolidine-2-carbonitrile (37°C, pH 7.4) [Kondo 2007b]; 0.000027 mM for (2S)-1-([(2S,4S)-4-[(2E)-but-2-en-1-yl]pyrrolidin-2-yl]carbonyl)pyrrolidine-2-carbonitrile (37°C, pH 7.4) [Kondo 2007b]; 0.000038 mM for (2S)-1-[[(2S,4S)-4-allylpyrrolidin-2-yl]carbonyl]pyrrolidine-2-carbonitrile (37°C, pH 7.4) [Kondo 2007b]; 0.000038 mM for (2S)-1-[[(2S,4R)-4-cyclohexylpyrrolidin-2-yl]carbonyl]pyrrolidine-2-carbonitrile (37°C, pH 7.4) [Kondo 2007b]; 0.00004 mM for (2S)-1-[[(2S,4S)-4-isobutylpyrrolidin-2-yl]carbonyl]pyrrolidine-2-carbonitrile (37°C, pH 7.4) [Kondo 2007b]; 0.000047 mM for (2S)-1-[(4R)-4-tricyclo[3.3.1.13,7]dec-2-yl-L-prolyl]pyrrolidine-2-carbonitrile (37°C, pH 7.4) [Kondo 2007b]; 0.00005 mM for (2S)-1-[[(2S,4S)-4-propylpyrrolidin-2-yl]carbonyl]pyrrolidine-2-carbonitrile (37°C, pH 7.4) [Kondo 2007b]; 0.00006 mM for (2S)-1-[[(2S,4R)-4-phenylpyrrolidin-2-yl]carbonyl]pyrrolidine-2-carbonitrile (37°C, pH 7.4) [Kondo 2007b]; 0.000091 mM for (2S)-1-[[(2S,4R)-4-(2,6-dimethylphenyl)pyrrolidin-2-yl]carbonyl]pyrrolidine-2-carbonitrile (37°C, pH 7.4) [Kondo 2007b]; 0.000005 mM for 4-([butyl[(3S,5S)-5-(1,3-thiazolidin-3-ylcarbonyl)pyrrolidin-3-yl]amino]methyl)benzonitrile [Sakashita 2007]; 0.0000061 mM for 5-methoxy-2-[(3S,5S)-5-(1,3-thiazolidin-3-ylcarbonyl)pyrrolidin-3-yl]isoindoline [Sakashita 2007]; 0.0000093 mM for 4,4'-([[(3S,5S)-5-(1,3-thiazolidin-3-ylcarbonyl)pyrrolidin-3-yl]imino]dimethanediyl)dibenzonitrile [Sakashita 2007]; 0.0000101 mM for 5-fluoro-2-[(3S,5S)-5-(1,3-thiazolidin-3-ylcarbonyl)pyrrolidin-3-yl]isoindoline [Sakashita 2007]; 0.0000103 mM for 5-nitro-2-[(3S,5S)-5-(1,3-thiazolidin-3-ylcarbonyl)pyrrolidin-3-yl]isoindoline [Sakashita 2007]
IC50 in Homo sapiens: 0.0000107 mM for 5-bromo-2-[(3S,5S)-5-(1,3-thiazolidin-3-ylcarbonyl)pyrrolidin-3-yl]isoindoline [Sakashita 2007]; 0.0000125 mM for 4-([(1-methylethyl)[(3S,5S)-5-(1,3-thiazolidin-3-ylcarbonyl)pyrrolidin-3-yl]amino]methyl)benzonitrile [Sakashita 2007]; 0.0000134 mM for 5-chloro-2-[(3S,5S)-5-(1,3-thiazolidin-3-ylcarbonyl)pyrrolidin-3-yl]isoindoline [Sakashita 2007]; 0.0000136 mM for 4-([methyl[(3S,5S)-5-(1,3-thiazolidin-3-ylcarbonyl)pyrrolidin-3-yl]amino]methyl)benzonitrile [Sakashita 2007]; 0.0000153 mM for ethyl N-(4-cyanobenzyl)-N-[(3S,5S)-5-(1,3-thiazolidin-3-ylcarbonyl)pyrrolidin-3-yl]glycinate [Sakashita 2007]; 0.0000163 mM for [(4-cyanobenzyl)[(3S,5S)-5-(1,3-thiazolidin-3-ylcarbonyl)pyrrolidin-3-yl]amino]acetic acid [Sakashita 2007]; 0.0000165 mM for 2-[(4-cyanobenzyl)[(3S,5S)-5-(1,3-thiazolidin-3-ylcarbonyl)pyrrolidin-3-yl]amino]acetamide [Sakashita 2007]; 0.0000195 mM for 2-[(3S,5S)-5-(1,3-thiazolidin-3-ylcarbonyl)pyrrolidin-3-yl]isoindoline [Sakashita 2007]; 0.000021 mM for (3S,5S)-N-(4-nitrophenyl)-5-(1,3-thiazolidin-3-ylcarbonyl)pyrrolidin-3-amine [Sakashita 2007]; 0.000023 mM for N-(4-cyanobenzyl)-N-[(3S,5S)-5-(1,3-thiazolidin-3-ylcarbonyl)pyrrolidin-3-yl]-b-alanine [Sakashita 2007]; 0.0000336 mM for 4-[[(3S,5S)-5-(1,3-thiazolidin-3-ylcarbonyl)pyrrolidin-3-yl]amino]benzonitrile [Sakashita 2007]; 0.0000341 mM for 4-cyano-N-[(3S,5S)-5-(1,3-thiazolidin-3-ylcarbonyl)pyrrolidin-3-yl]benzamide [Sakashita 2007]; 0.0000343 mM for 4-([[(3S,5S)-5-(1,3-thiazolidin-3-ylcarbonyl)pyrrolidin-3-yl]amino]methyl)benzonitrile [Sakashita 2007]; 0.000039 mM for 2-[(3S,5S)-5-(1,3-thiazolidin-3-ylcarbonyl)pyrrolidin-3-yl]isoindoline [Sakashita 2007]; 0.0000551 mM for (3S,5S)-N-(4-chlorophenyl)-5-(1,3-thiazolidin-3-ylcarbonyl)pyrrolidin-3-amine [Sakashita 2007]; 0.0000762 mM for 1-(4-cyanophenyl)-3-[(3S,5S)-5-(1,3-thiazolidin-3-ylcarbonyl)pyrrolidin-3-yl]urea [Sakashita 2007]; 0.0000998 mM for 1-[(3S,5S)-5-(1,3-thiazolidin-3-ylcarbonyl)pyrrolidin-3-yl]-1,2,3,4-tetrahydroquinoline [Sakashita 2007]; 0.000151 mM for 1-phenyl-3-[(3S,5S)-5-(1,3-thiazolidin-3-ylcarbonyl)pyrrolidin-3-yl]urea [Sakashita 2007]; 0.000168 mM for 4-cyano-N-(4-cyanobenzyl)-N-[(3S,5S)-5-(1,3-thiazolidin-3-ylcarbonyl)pyrrolidin-3-yl]benzamide [Sakashita 2007]; 0.000171 mM for (3S,5S)-N-benzyl-5-(1,3-thiazolidin-3-ylcarbonyl)pyrrolidin-3-amine [Sakashita 2007]; 0.00019 mM for (3S,5S)-N-phenyl-5-(1,3-thiazolidin-3-ylcarbonyl)pyrrolidin-3-amine [Sakashita 2007]; 0.000236 mM for N-[(3S,5S)-5-(1,3-thiazolidin-3-ylcarbonyl)pyrrolidin-3-yl]benzamide [Sakashita 2007]
IC50 in Homo sapiens: 0.0000056 mM for 2-[(2S,3R,5S)-5-[[(2S)-2-cyanopyrrolidin-1-yl]carbonyl]-2-methylpyrrolidin-3-yl]-N,N-dimethylacetamide (37°C, pH 7.4) [Kondo 2008]; 0.00001 mM for (2S,3S,5S)-5-[[(2S)-2-cyanopyrrolidin-1-yl]carbonyl]-N,N,2-trimethylpyrrolidine-3-carboxamide (37°C, pH 7.4) [Kondo 2008]; 0.000011 mM for (2S,4S,5S)-N-(cyanomethyl)-4-(1,3-dihydro-2H-isoindol-2-ylcarbonyl)-N-ethyl-5-methylpyrrolidine-2-carboxamide (37°C, pH 7.4) [Kondo 2008]; 0.000016 mM for (2S,3S,5S)-5-[[(2S)-2-cyanopyrrolidin-1-yl]carbonyl]-2-ethyl-N,N-dimethylpyrrolidine-3-carboxamide (37°C, pH 7.4) [Kondo 2008]; 0.000016 mM for (2S,4S,5S)-N-(cyanomethyl)-N-ethyl-5-methyl-4-(pyrrolidin-1-ylcarbonyl)pyrrolidine-2-carboxamide (37°C, pH 7.4) [Kondo 2008]; 0.000017 mM for (2S,4S,5S)-N-(cyanomethyl)-N-ethyl-5-methyl-4-(piperidin-1-ylcarbonyl)pyrrolidine-2-carboxamide (37°C, pH 7.4) [Kondo 2008]; 0.000024 mM for (2S,4S,5S)-N-(cyanomethyl)-N-ethyl-4-isobutyryl-5-methylpyrrolidine-2-carboxamide (37°C, pH 7.4) [Kondo 2008]; 0.000024 mM for (2S,4S,5S)-N-(cyanomethyl)-N-ethyl-5-methyl-4-(morpholin-4-ylcarbonyl)pyrrolidine-2-carboxamide (37°C, pH 7.4) [Kondo 2008]; 0.000025 mM for (2S,4S,5S)-N-(cyanomethyl)-4-isobutyryl-N,5-dimethylpyrrolidine-2-carboxamide (37°C, pH 7.4) [Kondo 2008]; 0.000041 mM for (2S,4S,5S)-N-allyl-N-(cyanomethyl)-4-isobutyryl-5-methylpyrrolidine-2-carboxamide (37°C, pH 7.4) [Kondo 2008]; 0.000051 mM for (2S,4S,5S)-N4-benzyl-N2-(cyanomethyl)-N2-ethyl-5-methylpyrrolidine-2,4-dicarboxamide (37°C, pH 7.4) [Kondo 2008]; 0.000056 mM for (2S,4S,5S)-N-(cyanomethyl)-N-cyclopropyl-4-isobutyryl-5-methylpyrrolidine-2-carboxamide (37°C, pH 7.4) [Kondo 2008]; 0.00006 mM for (2S,4S,5S)-N-(cyanomethyl)-4-isobutyryl-5-methyl-N-prop-2-yn-1-ylpyrrolidine-2-carboxamide (37°C, pH 7.4) [Kondo 2008]; 0.00007 mM for (2R,3S,5S)-5-[[(2S)-2-cyanopyrrolidin-1-yl]carbonyl]-N,N,2-trimethylpyrrolidine-3-carboxamide (37°C, pH 7.4) [Kondo 2008]; 0.00011 mM for (2R,3R,5S)-5-[[(2S)-2-cyanopyrrolidin-1-yl]carbonyl]-N,N,2-trimethylpyrrolidine-3-carboxamide (37°C, pH 7.4) [Kondo 2008]; 0.0006 mM for (2S,4S,5S)-N-(cyanomethyl)-4-isobutyryl-5-methyl-N-propylpyrrolidine-2-carboxamide (37°C, pH 7.4) [Kondo 2008]; 0.0011 mM for (2S,3R,5S)-5-[[(2S)-2-cyanopyrrolidin-1-yl]carbonyl]-N,N,2-trimethylpyrrolidine-3-carboxamide (37°C, pH 7.4) [Kondo 2008]; 0.013 mM for (2S,4S,5S)-N-(cyanomethyl)-4-isobutyryl-5-methylpyrrolidine-2-carboxamide (37°C, pH 7.4) [Kondo 2008]; 0.0000011 mM for (2S,4S)-4-fluoro-1-(N-[2-[(5-cyanopyridin-2-yl)-amino]ethyl]glycyl)pyrrolidine-2-carbonitrile [Fukushima 2008a]
IC50 in Homo sapiens: 0.0000015 mM for N-[2-[[2-[(2S,4S)-2-cyano-4-fluoropyrrolidin-1-yl]-2-oxoethyl]amino]-2-methylpropyl]-1H-1,2,3-benzotriazole-5-carboxamide [Fukushima 2008a]; 0.0000024 mM for 6-[[2-([2-[(2S,4S)-2-cyano-4-fluoropyrrolidin-1-yl]-2-oxoethyl]amino)ethyl]amino]nicotinamide [Fukushima 2008a]; 0.0000026 mM for (2S,4S)-1-(N-cyclopentylglycyl)-4-fluoropyrrolidine-2-carbonitrile [Fukushima 2008a]; 0.0000027 mM for (2S,4S)-1-(N-[2-[(5-chloropyridin-2-yl)amino]ethyl]-glycyl)-4-fluoropyrrolidine-2-carbonitrile [Fukushima 2008a]; 0.0000028 mM for (2S,4S)-4-fluoro-1-[N-[2-(pyridin-2-ylamino)ethyl]-glycyl]pyrrolidine-2-carbonitrile [Fukushima 2008a]; 0.0000029 mM for (2S,4S)-1-[N-(tert-butyl)glycyl]-4-fluoropyrrolidine-2-carbonitrile [Fukushima 2008a]; 0.0000029 mM for N-[2-[[2-[(2S,4S)-2-cyano-4-fluoropyrrolidin-1-yl]-2-oxoethyl]amino]-2-methylpropyl]-2,3-dihydro-1-benzofuran-5-carboxamide [Fukushima 2008a]; 0.0000031 mM for (2S,4S)-1-(N-2-adamantylglycyl)-4-fluoropyrrolidine-2-carbonitrile [Fukushima 2008a]; 0.0000031 mM for (2S,4S)-1-(N-cyclobutylglycyl)-4-fluoropyrrolidine-2-carbonitrile [Fukushima 2008a]; 0.0000031 mM for (2S,4S)-4-fluoro-1-[N-(3-hydroxy-1-adamantyl)-glycyl]pyrrolidine-2-carbonitrile [Fukushima 2008a]; 0.0000033 mM for (2S,4S)-1-(N-cyclooctylglycyl)-4-fluoropyrrolidine-2-carbonitrile [Fukushima 2008a]; 0.0000033 mM for (2S,4S)-4-fluoro-1-[N-[1-(hydroxymethyl)cyclopentyl]glycyl]pyrrolidine-2-carbonitrile [Fukushima 2008a]; 0.0000041 mM for (2S,4S)-1-(N-1-adamantylglycyl)-4-fluoropyrrolidine-2-carbonitrile [Fukushima 2008a]; 0.0000045 mM for N-[2-[[2-[(2S,4S)-2-cyano-4-fluoropyrrolidin-1-yl]-2-oxoethyl]amino]-2-methylpropyl]benzamide [Fukushima 2008a]; 0.0000046 mM for (2S,4S)-4-fluoro-1-[N-(2-hydroxy-1,1-dimethylethyl)glycyl]pyrrolidine-2-carbonitrile (potent and long-acting DPP-IV inhibitor and effective with single daily dosing) [Fukushima 2008a]; 0.0000053 mM for (2S,4S)-4-fluoro-1-[N-(5-hydroxy-2-adamantyl)-glycyl]pyrrolidine-2-carbonitrile [Fukushima 2008a]; 0.0000054 mM for N-[2-[[2-[(2S,4S)-2-cyano-4-fluoropyrrolidin-1-yl]-2-oxoethyl]amino]-2-methylpropyl]thiophene-2-carboxamide [Fukushima 2008a]; 0.0000057 mM for N-[2-[[2-[(2S,4S)-2-cyano-4-fluoropyrrolidin-1-yl]-2-oxoethyl]amino]-2-methylpropyl]-1H-benzimidazole-5-carboxamide [Fukushima 2008a]; 0.0000058 mM for N-[2-([2-[(2S,4S)-2-cyano-4-fluoropyrrolidin-1-yl]-2-oxoethyl]amino)-2-methylpropyl]-2,2-dimethylpropanamide [Fukushima 2008a]; 0.0000062 mM for N-[2-[[2-[(2S,4S)-2-cyano-4-fluoropyrrolidin-1-yl]-2-oxoethyl]amino]-2-methylpropyl]-N-(4-cyanobenzyl)benzamide [Fukushima 2008a]
IC50 in Homo sapiens: 0.0000073 mM for N-[2-[[2-[(2S,4S)-2-cyano-4-fluoropyrrolidin-1-yl]-2-oxoethyl]amino]-2-methylpropyl]-N-isobutylbenzamide [Fukushima 2008a]; 0.0000078 mM for (2S,4S)-4-fluoro-1-(N-isopropylglycyl)pyrrolidine-2-carbonitrile [Fukushima 2008a]; 0.0000082 mM for N-[2-[[2-[(2S,4S)-2-cyano-4-fluoropyrrolidin-1-yl]-2-oxoethyl]amino]-2-methylpropyl]pyridine-2-carboxamide [Fukushima 2008a]; 0.0000083 mM for (2S,4S)-4-fluoro-1-[N-(3-methoxy-1-adamantyl)-glycyl]pyrrolidine-2-carbonitrile [Fukushima 2008a]; 0.0000086 mM for (2S,4S)-4-fluoro-1-[N-[1-(2-furyl)-1-methylethyl]-glycyl]pyrrolidine-2-carbonitrile [Fukushima 2008a]; 0.0000087 mM for (2S,4S)-4-fluoro-1-[N-(3-isopropoxypropyl)glycyl]pyrrolidine-2-carbonitrile [Fukushima 2008a]; 0.000012 mM for (2S,4S)-4-fluoro-1-[N-[1-methyl-1-(2-thienyl)-ethyl]glycyl]pyrrolidine-2-carbonitrile [Fukushima 2008a]; 0.000013 mM for (2S,4S)-4-fluoro-1-[N-(2-methoxy-1,1-dimethylethyl)glycyl]pyrrolidine-2-carbonitrile [Fukushima 2008a]; 0.000013 mM for N-[2-([2-[(2S,4S)-2-cyano-4-fluoropyrrolidin-1-yl]-2-oxoethyl]amino)-2-methylpropyl]-1-methylcyclohexanecarboxamide [Fukushima 2008a]; 0.000016 mM for (2S,4S)-1-[N-[(2E)-1,1-dimethyl-3-phenylprop-2-en-1-yl]glycyl]-4-fluoropyrrolidine-2-carbonitrile [Fukushima 2008a]; 0.000022 mM for (2S,4S)-4-fluoro-1-[N-(1-methyl-1-pyridin-2-ylethyl)glycyl]pyrrolidine-2-carbonitrile [Fukushima 2008a]; 0.000027 mM for (2S,4S)-1-[N-[2-(3,4-dimethoxyphenyl)ethyl]glycyl]-4-fluoropyrrolidine-2-carbonitrile [Fukushima 2008a]; 0.000031 mM for N-[2-[[2-[(2S,4S)-2-cyano-4-fluoropyrrolidin-1-yl]-2-oxoethyl]amino]-2-methylpropyl]-N-methylbenzenesulfonamide [Fukushima 2008a]; 0.000033 mM for (2S,4S)-1-(N-cyclopropylglycyl)-4-fluoropyrrolidine-2-carbonitrile [Fukushima 2008a]; 0.000039 mM for (2S,4S)-4-fluoro-1-(N-[2-[(4-cyanobenzyl)amino]-1,1-dimethylethyl]glycyl)pyrrolidine-2-carbonitrile [Fukushima 2008a]; 0.000075 mM for N-[2-[[2-[(2S,4S)-2-cyano-4-fluoropyrrolidin-1-yl]-2-oxoethyl]amino]-2-methylpropyl]benzenesulfonamide [Fukushima 2008a]; 0.000088 mM for (2S,4S)-1-[N-[1-(1-benzofuran-2-yl)-1-methylethyl]glycyl]-4-fluoropyrrolidine-2-carbonitrile [Fukushima 2008a]; 0.000109 mM for 2,2-bis(4-chlorophenyl)-N-[2-([2-[(2S,4S)-2-cyano-4-fluoropyrrolidin-1-yl]-2-oxoethyl]amino)-2-methylpropyl]acetamide [Fukushima 2008a]; 0.000252 mM for (2S,4S)-1-[N-[2-(diethylamino)-1,1-dimethylethyl]glycyl]-4-fluoropyrrolidine-2-carbonitrile [Fukushima 2008a]; 0.0000017 mM for (2S)-1-[[(2S,4S)-4-(1,3-dihydro-2H-isoindol-2-ylcarbonyl)pyrrolidin-2-yl]carbonyl]pyrrolidine-2-carbonitrile [Tsai 2006, Pei 2008]
IC50 in Homo sapiens: 0.000015 mM for (2S)-1-[N-[3-(1,3-dihydro-2H-isoindol-2-yl)-1,1-dimethyl-3-oxopropyl]glycyl]pyrrolidine-2-carbonitrile [Tsai 2006]; 0.00003 mM for (2R)-4-(3-methyl-5,6-dihydro[1,2,4]triazolo[4,3-a]pyrazin-7(8H)-yl)-4-oxo-1-(2,4,5-trifluorophenyl)butan-2-amine [Tsai 2006]; 0.00005 mM for 5-chloro-2-[[(3S,5S)-5-(pyrrolidin-1-ylcarbonyl)pyrrolidin-3-yl]carbonyl]isoindoline [Tsai 2006]; 0.000051 mM for (2S)-1-[[(3-hydroxy-1-adamantyl)amino]acetyl]pyrrolidine-2-carbonitrile [Tsai 2006]; 0.000072 mM for 5-methyl-2-[[(3S,5S)-5-(pyrrolidin-1-ylcarbonyl)pyrrolidin-3-yl]carbonyl]isoindoline [Tsai 2006]; 0.000073 mM for 2-[[(3S,5S)-5-(pyrrolidin-1-ylcarbonyl)pyrrolidin-3-yl]carbonyl]-5-(trifluoromethyl)isoindoline [Tsai 2006]; 0.000073 mM for 5-fluoro-2-[[(3S,5S)-5-(pyrrolidin-1-ylcarbonyl)pyrrolidin-3-yl]carbonyl]isoindoline [Tsai 2006]; 0.000084 mM for 2-[[(3S,5S)-5-(1,3-thiazolidin-3-ylcarbonyl)pyrrolidin-3-yl]carbonyl]isoindoline [Tsai 2006]; 0.000109 mM for 2-[[(3S,5S)-5-(pyrrolidin-1-ylcarbonyl)pyrrolidin-3-yl]carbonyl]isoindoline [Tsai 2006]; 0.000129 mM for 2-([(3S,5S)-5-[(3,3-difluoropyrrolidin-1-yl)carbonyl]pyrrolidin-3-yl]carbonyl)isoindoline [Tsai 2006]; 0.000144 mM for 5,6-dichloro-2-[[(3S,5S)-5-(pyrrolidin-1-ylcarbonyl)pyrrolidin-3-yl]carbonyl]isoindoline [Tsai 2006]; 0.000228 mM for 2-[[(3S,5S)-5-[[(3R)-3-fluoropyrrolidin-1-yl]carbonyl]pyrrolidin-3-yl]carbonyl]isoindoline [Tsai 2006]; 0.000245 mM for 2-[[(3S,5S)-5-[[(3S)-3-fluoropyrrolidin-1-yl]carbonyl]pyrrolidin-3-yl]carbonyl]isoindoline [Tsai 2006]; 0.000984 mM for (2S)-1-[(4S)-4-(1,3-dihydro-2H-isoindol-2-ylcarbonyl)-5,5-dimethyl-L-prolyl]pyrrolidine-2-carbonitrile [Tsai 2006]; 0.001957 mM for (3S,5S)-N-benzyl-5-(pyrrolidin-1-ylcarbonyl)pyrrolidine-3-carboxamide [Tsai 2006]; 0.002587 mM for (3S,5S)-N-(2-phenylethyl)-5-(pyrrolidin-1-ylcarbonyl)pyrrolidine-3-carboxamide [Tsai 2006]; 0.00413 mM for (3S,5S)-N-phenyl-5-(pyrrolidin-1-ylcarbonyl)pyrrolidine-3-carboxamide [Tsai 2006]; 0.000002 mM for 1-[7-(2-cyanobenzyl)-1,3-dimethyl-2,6-dioxo-2,3,4,5,6,7-hexahydro-1H-purin-8-yl]piperidin-3-aminium [Kurukulasuriya 2006]; 0.000002 mM for 1-[1-(2-cyanobenzyl)-5-methyl-4,6-dioxo-1,4,5,6-tetrahydropyrrolo[3,4-d]imidazol-2-yl]piperidin-3-aminium (potent and selective DPPIV inhibitor, but it showed a significant loss of activity in the presence of plasma) [Kurukulasuriya 2006]; 0.000005 mM for 1-[1-(2-cyanobenzyl)-6-methyl-7-oxo-3a,6,7,7a-tetrahydro-1H-imidazo[4,5-d]pyridazin-2-yl]piperidin-3-aminium [Kurukulasuriya 2006]
IC50 in Homo sapiens: 0.000009 mM for 1-[1-(2-chlorobenzyl)-5-methyl-4,6-dioxo-1,4,5,6-tetrahydropyrrolo[3,4-d]imidazol-2-yl]piperidin-3-aminium [Kurukulasuriya 2006]; 0.00001 mM for 1-[5-methyl-4,6-dioxo-1-[2-(trifluoromethyl)benzyl]-1,4,5,6-tetrahydropyrrolo[3,4-d]imidazol-2-yl]piperidin-3-aminium [Kurukulasuriya 2006]; 0.000011 mM for 1-[1-(2-cyanobenzyl)-4,5-bis(methylcarbamoyl)-1H-imidazol-2-yl]piperidin-3-aminium [Kurukulasuriya 2006]; 0.000011 mM for 1-[1-[3-(cyanomethyl)benzyl]-6-methyl-7-oxo-6,7-dihydro-1H-imidazo[4,5-d]pyridazin-2-yl]piperidin-3-aminium [Kurukulasuriya 2006]; 0.000022 mM for 1-[5-methyl-4,6-dioxo-1-[2-(trifluoromethoxy)benzyl]-1,4,5,6-tetrahydropyrrolo[3,4-d]imidazol-2-yl]piperidin-3-aminium [Kurukulasuriya 2006]; 0.000025 mM for 1-[4,9-dioxo-1-[2-(trifluoromethyl)benzyl]-4,9-dihydro-1H-naphtho[2,3-d]imidazol-2-yl]piperidin-3-aminium [Kurukulasuriya 2006]; 0.000029 mM for 1-[5-benzyl-1-(3-cyanobenzyl)-4,6-dioxo-1,4,5,6-tetrahydropyrrolo[3,4-d]imidazol-2-yl]piperidin-3-aminium [Kurukulasuriya 2006]; 0.000057 mM for 1-[7-fluoro-6-methoxy-1-[2-(trifluoromethyl)benzyl]-1H-benzimidazol-2-yl]piperidin-3-aminium [Kurukulasuriya 2006]; 0.00026 mM for 1-[1-(2-cyanobenzyl)-5-methyl-4-oxo-4,5-dihydro-1H-imidazo[4,5-d]pyridazin-2-yl]piperidin-3-aminium [Kurukulasuriya 2006]; 0.0003 mM for 1-(3-benzyl-4-oxido-3H-imidazo[4,5-b]pyridin-2-yl)piperidin-3-aminium [Kurukulasuriya 2006]; 0.00045 mM for 1-[1-(2-cyanobenzyl)-4,5-bis(methylcarbamoyl)-1H-imidazol-2-yl]piperidin-3-aminium [Kurukulasuriya 2006]; 0.0012 mM for 1-[1-(3-cyanobenzyl)-6-methyl-7-oxo-6,7-dihydro-1H-imidazo[4,5-d]pyridazin-2-yl]piperidin-3-aminium [Kurukulasuriya 2006]; 0.000068 mM for [(2R)-1-[N-(methylsulfonyl)glycyl]pyrrolidin-2-yl]boronic acid (23°C, pH 7.4) [Tran 2007]; 0.000377 mM for [(2R)-1-(N-acetylglycyl)pyrrolidin-2-yl]boronic acid (23°C, pH 7.4) [Tran 2007]; 0.00143 mM for [(2R)-1-[N-(methylsulfonyl)glycyl]pyrrolidin-2-yl]boronic acid (23°C, pH 7.4) [Tran 2007]; 0.0043 mM for [(2R)-1-[N-(2-methylpropanoyl)glycyl]pyrrolidin-2-yl]boronic acid (23°C, pH 7.4) [Tran 2007]; 0.0046 mM for [(2R)-1-[N-methyl-N-(2-methylpropanoyl)glycyl]pyrrolidin-2-yl]boronic acid (23°C, pH 7.4) [Tran 2007]; 0.006871 mM for [(2R)-1-(N-acetyl-N-methylglycyl)pyrrolidin-2-yl]boronic acid (23°C, pH 7.4) [Tran 2007]; 0.007391 mM for [(2R)-1-[N-(cyclohexylcarbonyl)glycyl]pyrrolidin-2-yl]boronic acid (23°C, pH 7.4) [Tran 2007]; 0.00908 mM for [(2R)-1-[N-(cyclopentylcarbonyl)glycyl]pyrrolidin-2-yl]boronic acid (23°C, pH 7.4) [Tran 2007]
IC50 in Homo sapiens: 0.0095 mM for [(2R)-1-[N-[(2,5-dichlorophenyl)carbonyl]glycyl]pyrrolidin-2-yl]boronic acid (23°C, pH 7.4) [Tran 2007]; 0.0113 mM for N-[2-[(2R)-2-(dihydroxyboranyl)pyrrolidin-1-yl]-2-oxoethyl]-N-methyl-5-oxoprolinamide (23°C, pH 7.4) [Tran 2007]; 0.0195 mM for [(2R)-1-[N-methyl-N-(phenylcarbonyl)glycyl]pyrrolidin-2-yl]boronic acid (23°C, pH 7.4) [Tran 2007]; 0.0227 mM for [(2R)-1-[(1-oxo-1,3-dihydro-2H-isoindol-2-yl)acetyl]pyrrolidin-2-yl]boronic acid (23°C, pH 7.4) [Tran 2007]; 0.0384 mM for [(2R)-1-[N-(phenylcarbonyl)glycyl]pyrrolidin-2-yl]boronic acid (23°C, pH 7.4) [Tran 2007]; 0.182 mM for [(2R)-1-[(2-oxopyridin-1(2H)-yl)acetyl]pyrrolidin-2-yl]boronic acid (23°C, pH 7.4) [Tran 2007]; 0.451 mM for [(2R)-1-(4-oxo-4-phenylbutanoyl)pyrrolidin-2-yl]boronic acid (23°C, pH 7.4) [Tran 2007]; 0.608 mM for [(2R)-1-[N-(2,2-dimethylpropanoyl)glycyl]pyrrolidin-2-yl]boronic acid (23°C, pH 7.4) [Tran 2007]; 0.000005 mM for 4-[(1-[[2-oxo-2-(3-thienyl)ethyl]amino]cyclopentyl)methoxy]benzamide [Sheehan 2007]; 0.000039 mM for 4-[(3R)-3-[[2-(3,4-difluorophenyl)-2-oxoethyl]amino]butyl]benzamide [Sheehan 2007]; 0.000084 mM for 4-[(3R)-3-[[2-(4-fluorophenyl)-2-oxoethyl]amino]butyl]benzamide [Sheehan 2007, Pei 2008]; 0.00011 mM for 4-[(3R)-3-[[2-oxo-2-(3-thienyl)ethyl]amino]butyl]benzamide [Sheehan 2007]; 0.00028 mM for 4-[(3R)-3-[(2-oxo-2-phenylethyl)amino]butyl]benzamide [Sheehan 2007]; 0.00034 mM for 4-[[(2R)-2-[[2-oxo-2-(3-thienyl)ethyl]amino]propyl]oxy]benzamide [Sheehan 2007]; 0.00082 mM for 4-[(3R)-3-[[2-(4-chlorophenyl)-2-oxoethyl]amino]butyl]benzamide [Sheehan 2007]; 0.0038 mM for 4-[(3R)-3-[[2-(2-fluorophenyl)-2-oxoethyl]amino]butyl]benzamide [Sheehan 2007]; 0.00000149 mM for (3S,7R)-4-[(3R)-3-amino-4-(2,4,5-trifluorophenyl)butanoyl]-7-methyl-3-(2-methylbenzyl)-1,4-diazepan-2-one [Liang 2007]; 0.0000066 mM for (3R)-4-[(3R)-3-amino-4-(2,4,5-trifluorophenyl)butanoyl]-3-methyl-1,4-diazepan-2-one [Liang 2007]; 0.0000066 mM for (3R)-4-[(3R)-3-amino-4-(2,4,5-trifluorophenyl)butanoyl]-1,3-dimethyl-1,4-diazepan-2-one [Liang 2007]; 0.000008 mM for (3R)-4-[(3R)-3-amino-4-(2,4,5-trifluorophenyl)butanoyl]-1-cyclopropyl-3-methyl-1,4-diazepan-2-one [Liang 2007, Pei 2008]; 0.000009 mM for (3R)-4-[(3R)-3-amino-4-(2,5-difluorophenyl)butanoyl]-1-cyclopropyl-3-methyl-1,4-diazepan-2-one [Liang 2007]; 0.0000096 mM for (3R)-4-[(3R)-3-amino-4-(2,4,5-trifluorophenyl)butanoyl]-1-tert-butyl-3-methyl-1,4-diazepan-2-one [Liang 2007]; 0.0000097 mM for (3S,6S)-4-[(3R)-3-amino-4-(2,4,5-trifluorophenyl)butanoyl]-3,6-dimethyl-1,4-diazepan-2-one [Liang 2007]
IC50 in Homo sapiens: 0.0000105 mM for (3R)-4-[(3R)-3-amino-4-(2,4,5-trifluorophenyl)butanoyl]-1-[2-(benzyloxy)ethyl]-3-methyl-1,4-diazepan-2-one [Liang 2007]; 0.000011 mM for (3S,7R)-4-[(3R)-3-amino-4-(2,4,5-trifluorophenyl)butanoyl]-7-methyl-3-(pyridin-2-ylmethyl)-1,4-diazepan-2-one [Liang 2007]; 0.0000115 mM for (3R)-4-[(3R)-3-amino-4-(2,5-difluorophenyl)butanoyl]-3-methyl-1,4-diazepan-2-one [Liang 2007]; 0.0000116 mM for (3R)-4-[(3R)-3-amino-4-(2,5-difluorophenyl)butanoyl]-3-methyl-1-(2-oxopropyl)-1,4-diazepan-2-one [Liang 2007]; 0.0000151 mM for (3R)-4-[(3R)-3-amino-4-(2,4,5-trifluorophenyl)butanoyl]-1-(2-hydroxyethyl)-3-methyl-1,4-diazepan-2-one [Liang 2007]; 0.0000151 mM for (3S,7R)-4-[(3R)-3-amino-4-(2,4,5-trifluorophenyl)butanoyl]-3,7-dimethyl-1,4-diazepan-2-one [Liang 2007]; 0.0000192 mM for (3R)-4-[(3R)-3-amino-4-(2,4,5-trifluorophenyl)butanoyl]-3-methyl-1-(2,2,2-trifluoroethyl)-1,4-diazepan-2-one [Liang 2007]; 0.0000207 mM for (3R)-4-[(3R)-3-amino-4-(2,5-difluorophenyl)butanoyl]-1-ethyl-3-methyl-1,4-diazepan-2-one [Liang 2007]; 0.0000246 mM for (3S,6S)-4-[(3R)-3-amino-4-(2,4,5-trifluorophenyl)butanoyl]-6-methyl-3-(2,2,2-trifluoroethyl)-1,4-diazepan-2-one [Liang 2007]; 0.0000277 mM for (3S,7R)-4-[(3R)-3-amino-4-(2,4,5-trifluorophenyl)butanoyl]-3-(2-fluorobenzyl)-7-methyl-1,4-diazepan-2-one [Liang 2007]; 0.000033 mM for (3S,6R)-4-[(3R)-3-amino-4-(2,4,5-trifluorophenyl)butanoyl]-3,6-dimethyl-1,4-diazepan-2-one [Liang 2007]; 0.0000343 mM for (3S,7R)-4-[(3R)-3-amino-4-(2,4,5-trifluorophenyl)butanoyl]-7-methyl-3-(2,2,2-trifluoroethyl)-1,4-diazepan-2-one [Liang 2007]; 0.0000373 mM for (3S,6S)-4-[(3R)-3-amino-4-(2,4,5-trifluorophenyl)butanoyl]-3-ethyl-6-methyl-1,4-diazepan-2-one [Liang 2007]; 0.0000603 mM for (3S,6R)-4-[(3R)-3-amino-4-(2,4,5-trifluorophenyl)butanoyl]-3-ethyl-6-methyl-1,4-diazepan-2-one [Liang 2007]; 0.0000699 mM for [(3R)-4-[(3R)-3-amino-4-(2,5-difluorophenyl)butanoyl]-3-methyl-2-oxo-1,4-diazepan-1-yl]acetic acid [Liang 2007]; 0.000126 mM for (3R,7R)-4-[(3R)-3-amino-4-(2,4,5-trifluorophenyl)butanoyl]-7-(2-fluorobenzyl)-3-methyl-1,4-diazepan-2-one [Liang 2007]; 0.000139 mM for (3R,7R)-4-[(3R)-3-amino-4-(2,4,5-trifluorophenyl)butanoyl]-3-methyl-7-(trifluoromethyl)-1,4-diazepan-2-one [Liang 2007]; 0.000142 mM for (3S)-4-[(3R)-3-amino-4-(2,4,5-trifluorophenyl)butanoyl]-3,6,6-trimethyl-1,4-diazepan-2-one [Liang 2007]; 0.000143 mM for (3S,6R)-4-[(3R)-3-amino-4-(2,4,5-trifluorophenyl)butanoyl]-6-methyl-3-(2,2,2-trifluoroethyl)-1,4-diazepan-2-one [Liang 2007]
IC50 in Homo sapiens: 0.000296 mM for (3R,7R)-4-[(3R)-3-amino-4-(2,4,5-trifluorophenyl)butanoyl]-7-ethyl-3-methyl-1,4-diazepan-2-one [Liang 2007]; 0.000397 mM for (3S,7S)-4-[(3R)-3-amino-4-(2,4,5-trifluorophenyl)butanoyl]-3,7-dimethyl-1,4-diazepan-2-one [Liang 2007]; 0.000765-0.00105 mM for (3R,S)-4-[(3R)-3-amino-4-(2,4,5-trifluorophenyl)butanoyl]-3-methyl-1,4-diazepan-2-one (absolute configuration of 3-methyl group not determined) [Liang 2007]; 0.0000017 mM for (3R,4S)-1-[6-[3-(morpholin-4-ylsulfonyl)phenyl]pyrimidin-4-yl]-4-(2,4,5-trifluorophenyl)pyrrolidin-3-amine [Backes 2007]; 0.0000018 mM for 3-[6-[(3R,4S)-3-amino-4-(2,4,5-trifluorophenyl)pyrrolidin-1-yl]pyrimidin-4-yl]benzoic acid [Backes 2007]; 0.0000021 mM for (3R,4S)-1-[4-[3-(methylsulfonyl)phenyl]-1,3,5-triazin-2-yl]-4-(2,4,5-trifluorophenyl)pyrrolidin-3-amine [Backes 2007]; 0.0000035 mM for (3R,4S)-1-[6-[3-(methylsulfonyl)phenyl]pyrimidin-4-yl]-4-(2,4,5-trifluorophenyl)pyrrolidin-3-amine [Backes 2007]; 0.000006 mM for (3R,4S)-1-[6-(3-thienyl)pyrimidin-4-yl]-4-(2,4,5-trifluorophenyl)pyrrolidin-3-amine [Backes 2007]; 0.000007 mM for 3-[6-[(3R,4S)-3-amino-4-(2,4,5-trifluorophenyl)pyrrolidin-1-yl]pyrimidin-4-yl]-N,N-dimethylbenzamide [Backes 2007]; 0.000009 mM for (3R,4S)-1-[6-[3-fluoro-5-(methylsulfonyl)phenyl]pyrimidin-4-yl]-4-(2,4,5-trifluorophenyl)pyrrolidin-3-amine [Backes 2007]; 0.000015 mM for (3R,4S)-4-(2,4-dichlorophenyl)-1-[6-(3-thienyl)pyrimidin-4-yl]pyrrolidin-3-amine [Backes 2007]; 0.000017 mM for (3R,4S)-1-[6-(3-thienyl)pyrimidin-4-yl]-4-(2,4,5-trifluorophenyl)pyrrolidin-3-amine [Backes 2007]; 0.00002 mM for (3R,4S)-1-(6-phenylpyrimidin-4-yl)-4-(2,4,5-trifluorophenyl)pyrrolidin-3-amine [Backes 2007]; 0.000034 mM for (3R,4S)-4-(2-chloro-4-fluorophenyl)-1-[6-(3-thienyl)pyrimidin-4-yl]pyrrolidin-3-amine [Backes 2007]; 0.000035 mM for (3R,4S)-4-(2-chloro-4,5-difluorophenyl)-1-[6-(3-thienyl)pyrimidin-4-yl]pyrrolidin-3-amine [Backes 2007]; 0.000076 mM for (3R,4S)-4-(2,4-dichlorophenyl)-1-[4-(3-thienyl)pyrimidin-2-yl]pyrrolidin-3-amine [Backes 2007]; 0.000085 mM for 4-[6-[(3R,4S)-3-amino-4-(2,4,5-trifluorophenyl)pyrrolidin-1-yl]pyrimidin-4-yl]benzoic acid [Backes 2007]; 0.00014 mM for (3R,4S)-4-(2,4-dichlorophenyl)-1-(6-phenylpyridin-2-yl)pyrrolidin-3-amine [Backes 2007]; 0.00019 mM for (3R,4S)-3-amino-4-(2,4-dichlorophenyl)-N-(3-fluorobenzyl)pyrrolidine-1-carboxamide [Backes 2007]; 0.00021 mM for (3R,4S)-4-(2,4-dichlorophenyl)-1-pyrimidin-2-ylpyrrolidin-3-amine [Backes 2007]; 0.00022 mM for (3R,4S)-3-amino-4-(2,4-dichlorophenyl)-N-(3-methoxybenzyl)-N-methylpyrrolidine-1-carboxamide [Backes 2007]
IC50 in Homo sapiens: 0.00024 mM for (6-methylpyridin-2-yl)methyl (3R,4S)-3-amino-4-(2,4-dichlorophenyl)pyrrolidine-1-carboxylate [Backes 2007]; 0.00028 mM for (3R,4S)-3-amino-4-(2,4-dichlorophenyl)-N-ethylpyrrolidine-1-carboxamide [Backes 2007]; 0.00043 mM for (3R,4S)-4-(2,4-dichlorophenyl)-1-[5-(4-methoxyphenyl)pyrimidin-2-yl]pyrrolidin-3-amine [Backes 2007]; 0.00049 mM for ethyl (3R,4S)-3-amino-4-(2,4-dichlorophenyl)pyrrolidine-1-carboxylate [Backes 2007]; 0.00061 mM for (3R,4S)-3-amino-4-(2,4-dichlorophenyl)-N-ethyl-N-methylpyrrolidine-1-carboxamide [Backes 2007]; 0.00079 mM for (3R,4S)-4-(2,4-dichlorophenyl)-1-pyridin-2-ylpyrrolidin-3-amine [Backes 2007]; 0.002 mM for (3R,4S)-4-(2,4-dichlorophenyl)-1-[2-(3-thienyl)pyrimidin-4-yl]pyrrolidin-3-amine [Backes 2007]; 0.0027 mM for (3R,4S)-1-acetyl-4-(2,4-dichlorophenyl)pyrrolidin-3-amine [Backes 2007]; 0.0028 mM for (3R,4S)-4-(2,4-dichlorophenyl)-1-phenylpyrrolidin-3-amine [Backes 2007]; 0.0034 mM for (3R,4S)-1-benzyl-4-(2,4-dichlorophenyl)pyrrolidin-3-amine [Backes 2007]; 0.013 mM for (3R,4S)-4-(2,4-dichlorophenyl)-1-[(4-methylphenyl)sulfonyl]pyrrolidin-3-amine [Backes 2007]; 0.00000092 mM for 1-(5-nitropyridin-2-yl)-4-[(3S,5S)-5-(1,3-thiazolidin-3-ylcarbonyl)pyrrolidin-3-yl]piperazine [Yoshida 2007]; 0.000001 mM for 1-(4-ethynylpyridin-2-yl)-4-[(3S,5S)-5-(1,3-thiazolidin-3-ylcarbonyl)pyrrolidin-3-yl]piperazine [Yoshida 2007]; 0.0000012 mM for 2-[4-[(3S,5S)-5-(1,3-thiazolidin-3-ylcarbonyl)pyrrolidin-3-yl]piperazin-1-yl]nicotinonitrile [Yoshida 2007]; 0.0000015 mM for 1-[(3S,5S)-5-(1,3-thiazolidin-3-ylcarbonyl)pyrrolidin-3-yl]-4-[5-(trifluoromethyl)pyridin-2-yl]piperazine [Yoshida 2007]; 0.0000016 mM for (4-[4-[(3S,5S)-5-(1,3-thiazolidin-3-ylcarbonyl)pyrrolidin-3-yl]piperazin-1-yl]phenyl)ethynamine [Yoshida 2007]; 0.0000016 mM for 6-[4-[(3S,5S)-5-(1,3-thiazolidin-3-ylcarbonyl)pyrrolidin-3-yl]piperazin-1-yl]nicotinonitrile [Yoshida 2007]; 0.0000018 mM for 4-[4-[(3S,5S)-5-(1,3-thiazolidin-3-ylcarbonyl)pyrrolidin-3-yl]piperazin-1-yl]benzene-1,2-dicarbonitrile [Yoshida 2007]; 0.0000025 mM for 1-(5-chloropyridin-2-yl)-4-[(3S,5S)-5-(1,3-thiazolidin-3-ylcarbonyl)pyrrolidin-3-yl]piperazine [Yoshida 2007]; 0.0000027 mM for 1-pyridin-2-yl-4-[(3S,5S)-5-(1,3-thiazolidin-3-ylcarbonyl)pyrrolidin-3-yl]piperazine [Yoshida 2007]; 0.0000029 mM for 1-(4-nitrophenyl)-4-[(3S,5S)-5-(1,3-thiazolidin-3-ylcarbonyl)pyrrolidin-3-yl]-1,4-diazepane [Yoshida 2007]; 0.0000031 mM for 1-pyridin-4-yl-4-[(3S,5S)-5-(1,3-thiazolidin-3-ylcarbonyl)pyrrolidin-3-yl]piperazine [Yoshida 2007]
IC50 in Homo sapiens: 0.0000033 mM for 4-(4-nitrophenyl)-1-[(3S,5S)-5-(1,3-thiazolidin-3-ylcarbonyl)pyrrolidin-3-yl]piperidine [Yoshida 2007]; 0.0000041 mM for 1-(2-chlorophenyl)-4-[(3S,5S)-5-(1,3-thiazolidin-3-ylcarbonyl)pyrrolidin-3-yl]piperazine [Yoshida 2007]; 0.0000042 mM for 1-(3,4-dichlorophenyl)-4-[(3S,5S)-5-(1,3-thiazolidin-3-ylcarbonyl)pyrrolidin-3-yl]piperazine [Yoshida 2007]; 0.0000072 mM for 1-[(3S,5S)-5-(1,3-thiazolidin-3-ylcarbonyl)pyrrolidin-3-yl]-4-[4-(trifluoromethyl)phenyl]piperazine [Yoshida 2007]; 0.0000082 mM for 1-(4-nitrophenyl)-4-[(3S,5S)-5-(1,3-thiazolidin-3-ylcarbonyl)pyrrolidin-3-yl]piperazine [Yoshida 2007]; 0.0000087 mM for 1-(3-chlorophenyl)-4-[(3S,5S)-5-(1,3-thiazolidin-3-ylcarbonyl)pyrrolidin-3-yl]piperazine [Yoshida 2007]; 0.0000096 mM for 4-phenyl-1-[(3S,5S)-5-(1,3-thiazolidin-3-ylcarbonyl)pyrrolidin-3-yl]piperidine [Yoshida 2007]; 0.0000108 mM for 1-(4-bromophenyl)-4-[(3S,5S)-5-(1,3-thiazolidin-3-ylcarbonyl)pyrrolidin-3-yl]piperazine [Yoshida 2007]; 0.0000109 mM for 1-(4-methoxyphenyl)-4-[(3S,5S)-5-(1,3-thiazolidin-3-ylcarbonyl)pyrrolidin-3-yl]piperazine [Yoshida 2007]; 0.0000109 mM for 1-phenyl-4-[(3S,5S)-5-(1,3-thiazolidin-3-ylcarbonyl)pyrrolidin-3-yl]piperazine [Yoshida 2007]; 0.0000122 mM for 1-(4-chlorophenyl)-4-[(3S,5S)-5-(1,3-thiazolidin-3-ylcarbonyl)pyrrolidin-3-yl]piperazine [Yoshida 2007]; 0.0000135 mM for 1-(4-fluorophenyl)-4-[(3S,5S)-5-(1,3-thiazolidin-3-ylcarbonyl)pyrrolidin-3-yl]piperazine [Yoshida 2007]; 0.0000139 mM for 4-[(3S,5S)-5-(1,3-thiazolidin-3-ylcarbonyl)pyrrolidin-3-yl]morpholine [Yoshida 2007]; 0.000021 mM for 1-(diphenylmethyl)-4-[(3S,5S)-5-(1,3-thiazolidin-3-ylcarbonyl)pyrrolidin-3-yl]piperazine [Yoshida 2007]; 0.0000305 mM for 1-benzyl-4-[(3S,5S)-5-(1,3-thiazolidin-3-ylcarbonyl)pyrrolidin-3-yl]piperazine [Yoshida 2007]; 0.0000476 mM for 1-[(3S,5S)-5-(1,3-thiazolidin-3-ylcarbonyl)pyrrolidin-3-yl]piperidine [Yoshida 2007]; 0.0000575 mM for 1-methyl-4-[(3S,5S)-5-(1,3-thiazolidin-3-ylcarbonyl)pyrrolidin-3-yl]piperazine [Yoshida 2007]; 0.000127 mM for (3'S,5'S)-5'-(1,3-thiazolidin-3-ylcarbonyl)-1,3'-bipyrrolidine [Yoshida 2007]; 0.000538 mM for 3-[(2S)-pyrrolidin-2-ylcarbonyl]-1,3-thiazolidine [Yoshida 2007]; 0.00005 mM for (2R)-4-oxo-4-[2-(phenylcarbonyl)tetrahydropyridazin-1(2H)-yl]-1-(2,4,5-trifluorophenyl)butan-2-amine (the inhibitor displays a greater than 1400fold selectivity over all the enzymes tested including DPP-8 and DPP-9) [Ahn 2007]; 0.00007 mM for (2R)-4-oxo-4-[2-(phenylcarbonyl)-1,2-diazepan-1-yl]-1-(2,4,5-trifluorophenyl)butan-2-amine (competitive) [Ahn 2007]

References:
[Kondo 2007b] Kondo, T.; Sugimoto, I.; Nekado, T.; Ochi, K.; Ohtani, T.; Tajima, Y.; Yamamoto, S.; Kawabata, K.; Nakai, H.; Toda, M. Design and synthesis of long-acting inhibitors of dipeptidyl peptidase IV (2007), Bioorg. Med. Chem., 15, 2715-2735.
[Sakashita 2007] Sakashita, H.; Akahoshi, F.; Yoshida, T.; Kitajima, H.; Hayashi, Y.; Ishii, S.; Takashina, Y.; Tsutsumiuchi, R.; Ono, S. Lead optimization of [(S)-gamma-(arylamino)prolyl]thiazolidine focused on gamma-substituent: Indoline compounds as potent DPP-IV inhibitors (2007), Bioorg. Med. Chem., 15, 641-655.
[Kondo 2008] Kondo, T.; Nekado, T.; Sugimoto, I.; Ochi, K.; Takai, S.; Kinoshita, A.; Hatayama, A.; Yamamoto, S.; Kawabata, K.; Nakai, H.; Toda, M. Discovery of long-acting N-(cyanomethyl)-N-alkyl-L-prolinamide inhibitors of dipeptidyl peptidase IV (2008), Bioorg. Med. Chem., 16, 190-208.
[Fukushima 2008a] Fukushima, H.; Hiratate, A.; Takahashi, M.; Mikami, A.; Saito-Hori, M.; Munetomo, E.; Kitano, K.; Chonan, S.; Saito, H.; Suzuki, A.; Takaoka, Y.; Yamamoto, K. Synthesis and structure-activity relationships of potent 4-fluoro-2-cyanopyrrolidine dipeptidyl peptidase IV inhibitors (2008), Bioorg. Med. Chem., 16, 4093-4106.
[Tsai 2006] Tsai, T.Y.; Coumar, M.S.; Hsu, T.; Hsieh, H.P.; Chien, C.H.; Chen, C.T.; Chang, C.N.; Lo, Y.K.; Wu, S.H.; Huang, C.Y.; Huang, Y.W.; Wang, M.H.; Wu, H.Y.; Lee, H.J.; Chen, X.; Chao, Y.S.; Jiaang, W.T. Substituted pyrrolidine-2,4-dicarboxylic acid amides as potent dipeptidyl peptidase IV inhibitors (2006), Bioorg. Med. Chem. Lett., 16, 3268-3272.
[Kurukulasuriya 2006] Kurukulasuriya, R.; Rohde, J.J.; Szczepankiewicz, B.G.; Basha, F.; Lai, C.; Jae, H.S.; Winn, M.; Stewart, K.D.; Longenecker, K.L.; Lubben, T.W.; Ballaron, S.J.; Sham, H.L.; von Geldern, T.W. Xanthine mimetics as potent dipeptidyl peptidase IV inhibitors (2006), Bioorg. Med. Chem. Lett., 16, 6226-6230.
[Tran 2007] Tran, T.; Quan, C.; Edosada, C.Y.; Mayeda, M.; Wiesmann, C.; Sutherlin, D.; Wolf, B.B. Synthesis and structure-activity relationship of N-acyl-Gly-, N-acyl-Sar- and N-blocked-boroPro inhibitors of FAP, DPP4, and POP (2007), Bioorg. Med. Chem. Lett., 17, 1438-1442.
[Sheehan 2007] Sheehan, S.M.; Mest, H.J.; Watson, B.M.; Klimkowski, V.J.; Timm, D.E.; Cauvin, A.; Parsons, S.H.; Shi, Q.; Canada, E.J.; Wiley, M.R.; Ruehter, G.; Evers, B.; Petersen, S.; Blaszczak, L.C.; Pulley, S.R.; Margolis, B.J.; Wishart, G.N.; Renson, B.; Hankotius, D.; Mohr, M.; Zechel, J.C.; Michael Kalbfleisch, J. Discovery of non-covalent dipeptidyl peptidase IV inhibitors which induce a conformational change in the active site (2007), Bioorg. Med. Chem. Lett., 17, 1765-1768.
[Liang 2007] Liang, G.B.; Qian, X.; Feng, D.; Biftu, T.; Eiermann, G.; He, H.; Leiting, B.; Lyons, K.; Petrov, A.; Sinha-Roy, R.; Zhang, B.; Wu, J.; Zhang, X.; Thornberry, N.A.; Weber, A.E. Optimization of 1,4-diazepan-2-one containing dipeptidyl peptidase IV inhibitors for the treatment of type 2 diabetes (2007), Bioorg. Med. Chem. Lett., 17, 1903-1907.
[Backes 2007] Backes, B.J.; Longenecker, K.; Hamilton, G.L.; Stewart, K.; Lai, C.; Kopecka, H.; von Geldern, T.W.; Madar, D.J.; Pei, Z.; Lubben, T.H.; Zinker, B.A.; Tian, Z.; Ballaron, S.J.; Stashko, M.A.; Mika, A.K.; Beno, D.W.; Kempf-Grote, A.J.; Black-Schaefer, C.; Sham, H.L.; Trevillyan, J.M. Pyrrolidine-constrained phenethylamines: The design of potent, selective, and pharmacologically efficacious dipeptidyl peptidase IV (DPP4) inhibitors from a lead-like screening hit (2007), Bioorg. Med. Chem. Lett., 17, 2005-2012.
[Yoshida 2007] Yoshida, T.; Sakashita, H.; Akahoshi, F.; Hayashi, Y. [(S)-gamma-(4-Aryl-1-piperazinyl)-l-prolyl]thiazolidines as a novel series of highly potent and long-lasting DPP-IV inhibitors (2007), Bioorg. Med. Chem. Lett., 17, 2618-2621.
[Ahn 2007] Ahn, J.H.; Shin, M.S.; Jun, M.A.; Jung, S.H.; Kang, S.K.; Kim, K.R.; Rhee, S.D.; Kang, N.S.; Kim, S.Y.; Sohn, S.K.; Kim, S.G.; Jin, M.S.; Lee, J.O.; Cheon, H.G.; Kim, S.S. Synthesis, biological evaluation and structural determination of beta-aminoacyl-containing cyclic hydrazine derivatives as dipeptidyl peptidase IV (DPP-IV) inhibitors (2007), Bioorg. Med. Chem. Lett., 17, 2622-2628.
[Pei 2008] Pei, Z. From the bench to the bedside: dipeptidyl peptidase IV inhibitors, a new class of oral antihyperglycemic agents (2008), Curr. Opin. Drug Discov. Devel., 11, 512-532.